Pathway figure: HH signaling pathway functions in the E
Paper: Hedgehog Signaling Functions in Spermatogenesis and Keeping Hemolymph–Testis Barrier Stability in Eriocheir sinensis. Jun-Jie Yu, et al. Int J Mol Sci. 2025 Jun;26(11). PMC12155367, F8
Automatic matches of the figure's words to Homo sapiens gene names (unchecked): SMO, KIF27, CTNNB1, PCNA, CDK2, BAX

Caption: Model of HH signaling pathway functions in the E. sinensis testes to regulate HTB integrity and germ cell proliferation and apoptosis. In the left part are the HH signaling functions in E. sinensis under a normal physiological state: Hh protein is generated and binds to its receptor Ptc on the target germ cell membrane to induce the degradation of Ptc, then Smo can escape from degeneration by binding to Ptc, and the functional Smo transduces HH signaling by recruiting the transcriptional factor Ci and other proteins and factors to modify and activate Ci. The activated Ci is translocated to the nucleus by Kif27 and promises the normal expression of pinin and cell-fate-associated genes. The proliferation and apoptosis of germ cells and the expression and localization of junctional proteins are regular, and the integrity of the HTB and the testes’ physiological functions are also natural. The right part shows that after the disappearance of HH signaling, the expression of pinin and cell-fate-associated genes is depressed; meanwhile, β-catenin is translocated to the nucleus non-functionally, which fails to activate Wnt-β-catenin signaling target genes’ transcription and induces the mis-localization of α-catenin and F-actin; then the anchoring junctions are disrupted, leading to pressure on ZO1 and changes in the localization of ZO1 to stabilize cellular survival
